Pathway figure: PD-1/PD-L1 immune checkpoint pathway
Paper: Update on benefit of immunotherapy and targeted therapy in melanoma: the changing landscape. Neeharika Srivastava, et al. Cancer Manag Res. 2014;6:279-289. PMC4073973, F3
Possible Homo sapiens genes, matched automatically to the figure's text: CD274, PDCD1, CD80, CD86, CD28, APC

Caption: PD-1/PD-L1 immune checkpoint pathway. PD-L1 is expressed on antigen-presenting cells whereas PD-1 is expressed on T-lymphocytes. The PD-1–PD-L1 pathway impairs the ability of T-lymphocytes to mount an immune response. This is a key checkpoint in a normal immune response.Abbreviation: APC, antigen-presenting cells.
